Pathway figure: CD70-CD27 axis in physiological immune regulation
Paper: CD70 as a target in cancer immunotherapy: advances, challenges, and future directions. Ruchen Wu, et al. Front Oncol. 2025;15(NA). PMC12394045, F1
Possible Homo sapiens genes, matched automatically to the figure's text: CD70, CD27, TRAF2

Caption: The CD70-CD27 axis in physiological immune regulation. The CD70-CD27 interaction plays a critical role in regulating immune cell proliferation, survival, and differentiation through TRAF2/5-mediated activation of the NF-κB and c-Jun signaling pathways. Conversely, this interaction may also trigger apoptosis via Siva-dependent caspase pathway activation. CD70 reverse signaling additionally stimulates the PI3K/Akt pathway, influencing cell survival, differentiation, and effector functions
